Pathway figure: Ceramides in the Molecular Pathogenesis and Potential Therapeutic Strategies of Cardiometabolic Diseases: What we Know so Far
Paper: Role of Ceramides in the Molecular Pathogenesis and Potential Therapeutic Strategies of Cardiometabolic Diseases: What we Know so Far. Youssef M. Shalaby, et al. Front Cell Dev Biol. 2021;9:816301. PMC8808480, F5
Possible Homo sapiens genes, matched automatically to the figure's text: PIK3CA, PIK3CB, PIK3CD, PIK3CG, PIK3R3, PIK3R4, PIK3R5, PIK3R6, PIK3R1, PIK3R2, IARS1, IRS1, IRS2, IRS4, AKT1, AKT2, AKT3, PTPA, SLC2A4, PRKCZ

Caption: Ceramides contribute to metabolic disorders via inhibition of PI3k/Akt as a common pathway between vasoconstriction and insulin resistance. Ceramides can facilitate the inactivation of protein kinase B (AKT) through (A) its dephosphorylation by protein phosphatase 2A or (B) binding to the inhibitor PKCzeta protein which leads to narrowing of blood vessels and inhibition of glucose transporter 4 translocation (glucose intolerance), respectively. [eNOS, Endothelial Nitric Oxide Synthase; Glut 4, Glucose Transporter 4; IRS, Insulin Receptor Substrate; NO, Nitric Oxide; PI3k, Phosphoinositide-3-kinase; PKCzeta, Protein kinase C zeta; PP2A, Protein Phosphatase 2A; SM, Smooth Muscles]. This illustration was created with Biorender.com.
